Pathway figure: Model for the role of FtsN–FtsA interaction in the recruitment of the late-divisome proteins
Paper: Disruption of divisome assembly rescued by FtsN–FtsA interaction in Escherichia coli. Sebastien Pichoff, et al. Proc Natl Acad Sci U S A. 2018 Jul 17;115(29):E6855-E6862. PMC6055203, F7

Caption: Model for the role of FtsN–FtsA interaction in the recruitment of the late-divisome proteins. FtsA links the PG synthesis machinery with the Z-ring through FtsEX or FtsN. This figure is adapted from a previous published model (). For simplicity, only some of the core division proteins are represented (Z represents FtsZ, and so forth). The black arrows symbolize the recruitment pathway and the green arrows indicate the activation of septal PG synthesis. The hierarchical dependencies of the recruitment of proteins or protein subcomplexes into the divisome are based on previous studies (see text). In the first step, ZipA (not depicted here) and FtsEX promote and stabilize FtsA monomers to expose the IC domain (not involved in self-interaction anymore) to interact with the late-division proteins (, , , ). FtsN’s cytoplasmic (FtsNcyto) and essential (FtsNE) domains are colored red and yellow, respectively, and FtsNS represents the SPOR domain. (A) Divisome assembly in ΔftsEX. In all conditions that suppress the ΔftsEX deletion [which disrupts (red cross) the “normal” hierarchical recruitment pathway], the interaction between FtsA and FtsNcyto (red arrow) becomes essential. This interaction and the periplasmic interactions involving FtsNE back-recruit the late cell-division proteins to form a functional divisome and activate septal PG synthesis. (B) Suppression of ΔftsN requires overexpression of MalG–FtsN. When ftsN is deleted and complemented by MalG–FtsN, the recruitment of the divisome proteins follows the classic hierarchical pathway, which depends upon FtsEX. FtsNE activates septal PG synthesis (unless FtsQLB complex is already activated by a mutation in ftsB or ftsL). The loss of FtsN–FtsA interaction (red cross) leads to a less-efficient septal localization of the FtsNE domain which is compensated for by the overexpression of MalG–FtsN (double black arrows). (C) MalG–FtsN cannot rescue ΔftsEX ΔftsN. In the absence of both the FtsN–FtsA interaction and FtsEX the late cell-division proteins are not recruited to the Z-ring, so the divisome cannot mature and no septal PG synthesis occurs.
